(Z)-Phenylacetaldehyde oxime (cpd14796) in ModelSEED biochemistry

formula C8H9NO, charge 0, mass 135.0; SMILES O/N=C\Cc1ccccc1; InChIKey CXISHLWVCSLKOJ-CLFYSBASSA-N

Synonyms: (1Z)-phenylacetaldehyde oxime; (1Z)-phenylethanal oxime; (Z)-phenylacetaldoxime; N-[(1Z)-2-phenylethylidene]hydroxylamine; Phenylacetaldoxime; Z-Phenylacetaldoxime; Z-phenylacetaldoxime

KEGG C16075; MetaCyc PHENYLACETALDOXIME; ChEBI 50723

Formed in:
- 2 NADPH + 2 O2 + L-Phenylalanine + 2 H+ => 3 H2O + 2 NADP + CO2 + (Z)-Phenylacetaldehyde oxime (rxn14209, EC 1.14.13.124)
- NADPH + H+ + 2-phenylacetonitrile oxide => H2O + NADP + (Z)-Phenylacetaldehyde oxime (rxn21793, EC 1.-.-.-)
- NADPH + O2 + L-Phenylalanine => NADP + CO2 + (Z)-Phenylacetaldehyde oxime (rxn30843)
- NH3 + H2O2 + alpha-Tolualdehyde => 2 H2O + H+ + (Z)-Phenylacetaldehyde oxime (rxn37732)
- (E)-Phenylacetaldoxime <=> (Z)-Phenylacetaldehyde oxime (rxn39977)
Consumed in:
- (Z)-Phenylacetaldehyde oxime => H2O + Benzyl cyanide (rxn07454, EC 4.99.1.7)
- NADPH + O2 + H+ + L-Cysteine + (Z)-Phenylacetaldehyde oxime => 2 H2O + NADP + S-(Phenylacetothiohydroximoyl)-L-cysteine (rxn14259, EC 1.14.-.-)
- (Z)-Phenylacetaldehyde oxime => N-Benzylformamide (rxn22371)
- 2 NADPH + O2 + L-Cysteine + (Z)-Phenylacetaldehyde oxime => 2 H2O + 2 NADP + S-(Phenylacetothiohydroximoyl)-L-cysteine (rxn23962)
- NADPH + O2 + H+ + (Z)-Phenylacetaldehyde oxime => 2 H2O + NADP + Mandelonitrile (rxn40385)